Reaction: Phenylpropanoate <-> 3-(3-Hydroxy-phenyl)-propanoic acid (SABIO-RK)
Pathways: Degradation of aromatic compounds; Metabolic pathways; Microbial metabolism in diverse environments; Phenylalanine metabolism
KEGG Reaction: R06780